EDF1
Type: protein
Organism: Homo sapiens
Identifier: O60869
Protein name: Endothelial differentiation-related factor 1

Curated causal relations that act on it:
1. PRKCA (Protein kinase C alpha type) down-regulates the activity of EDF1 by phosphorylation at Thr91 (GRQSKGLtQKDLATK).
  Evidence (PMID 10816571; Homo sapiens, HUVEC cell): EDF-1 was phosphorylated in vitro by PKC in the presence of Ca2+ and phospholipids   This results shows that introduction of a single negative charge by phosphorylation at Thr-91 inhibited CaM-EDF-1 interactions.